11 reactions in ModelSEED biochemistry, ordered through shared intermediates.

1. rxn03622 | pimeloyl-CoA:NAD+ oxidoreductase | NADH + H+ + 6-Carboxyhex-2-enoyl-CoA => NAD + Pimeloyl-CoA | EC 1.3.1.62; dG'0 -15.5 +/- 0.4 kcal/mol (eQuilibrator)
2. rxn03871 | R05592 | H2O + 2-Oxocyclohexane-1-carbonyl-CoA <=> H+ + Pimeloyl-CoA | EC 3.1.2.-
3. rxn03864 | R05582 | NAD + 2-Hydroxycyclohexane-1-carboxyl-CoA <=> NADH + H+ + 2-Oxocyclohexane-1-carbonyl-CoA | EC 1.1.1.-; dG'0 2.2 +/- 0.4 kcal/mol (eQuilibrator)
4. rxn03879 | R05600 | 2-Hydroxycyclohexane-1-carboxyl-CoA => H2O + Cyclohex-1-ene-1-carboxyl-CoA | EC 4.2.1.-; dG'0 -14.5 +/- 0.7 kcal/mol (eQuilibrator)
5. rxn45524 | unnamed reaction | Cyclohex-1-ene-1-carboxyl-CoA + ETF-Oxidized <=> Cyclohexa-1,5-dienecarbonyl-CoA + ETF-Reduced | EC 1.3.8.10
6. rxn17231 | benzoyl-CoA reductase | 2 ADP + 2 Phosphate + Cyclohexa-1,5-dienecarbonyl-CoA + Oxidized-ferredoxins <=> 2 H2O + 2 ATP + Benzoyl-CoA + Reduced-ferredoxins | EC 1.3.7.8
7. rxn03880 | R05601 | H2O + 6-Carboxyhex-2-enoyl-CoA <=> 3-Hydroxypimelyl-CoA | EC 4.2.1.-; dG'0 -0.6 +/- 0.4 kcal/mol (eQuilibrator)
8. rxn03617 | 3-hydroxypimeloyl-CoA:NAD+ oxidoreductase | NAD + 3-Hydroxypimelyl-CoA <=> NADH + H+ + 3-Ketopimelyl-CoA | EC 1.1.1.259; dG'0 6.4 +/- 0.3 kcal/mol (eQuilibrator)
9. rxn03866 | R05586 | CoA + 3-Ketopimelyl-CoA <=> Acetyl-CoA + Glutaryl-CoA | EC 2.3.1.-; dG'0 -7.4 +/- 0.4 kcal/mol (eQuilibrator)
10. rxn20701 | R265-RXN.c | Cyclohexa-1,5-dienecarbonyl-CoA + Donor-H2 <=> Cyclohex-1-ene-1-carboxyl-CoA + Acceptor
11. rxn43023 | unnamed reaction | 2 ADP + 2 Phosphate + Cyclohexa-1,5-dienecarbonyl-CoA + 2 Oxidized-ferredoxins <=> 2 H2O + 2 ATP + Benzoyl-CoA + 2 Reduced-ferredoxins | EC 1.3.7.8

Name of this MetaCyc pathway: benzoyl-CoA degradation III (anaerobic)
Classes: Benzoyl-CoA Degradation; Aromatic Compound Degradation; Degradation/Utilization/Assimilation